fshb (ZFIN:ZDB-GENE-040806-1)
Organism: Danio rerio
Type: Gene Ontology causal activity model

Annotated activities:
- fshb has hormone activity [PMID 15728795]
- fshb acts causally upstream of or within female gonad development [PMID 26452104]
- fshb acts causally upstream of or within ovarian follicle development [PMID 25396299]
- fshb acts causally upstream of or within sex determination [PMID 25396299]
- fshb acts causally upstream of or within spermatogenesis [PMID 26452104]